ModelSEED model template for archaea, version 6. Each reaction is followed by the functional roles that bring it into a model.

L-Aspartate + H+ => CO2 + beta-Alanine (rxn00346; conditional)
  requires: Aspartate 1-decarboxylase (EC 4.1.1.11)
ATP + L-Lysine + beta-Alanine => PPi + AMP + 2 H+ + beta-Alanyl-L-lysine (rxn00659; conditional)
H2O + beta-Alanyl-L-lysine <=> L-Lysine + beta-Alanine (rxn00660; conditional)
ATP + L-Arginine + beta-Alanine => PPi + AMP + 2 H+ + beta-Alanyl-L-arginine (rxn00661; conditional)
H2O + beta-Alanyl-L-arginine <=> L-Arginine + beta-Alanine (rxn02766; conditional)
ATP + beta-Alanine + L-Histidine => PPi + AMP + 2 H+ + Carnosine (rxn00864; conditional)
H2O + Carnosine <=> beta-Alanine + L-Histidine (rxn00865; conditional)
ATP + beta-Alanine + Pantoate => PPi + AMP + 2 H+ + PAN (rxn01791; conditional)
  requires: Pantoate--beta-alanine ligase (EC 6.3.2.1) OR Pantoate--beta-alanine ligase-like protein
H2O + N-Acetyl-beta-alanine <=> Acetate + beta-Alanine (rxn00658; conditional)
ATP + beta-Alanine + 1-Methylhistidine => PPi + AMP + 2 H+ + Anserine (rxn02352; conditional)
H2O + Anserine <=> beta-Alanine + 1-Methylhistidine (rxn02353; conditional)
FAD + 2 H+ + Propionyl-CoA <=> Acrylyl-CoA + FADH2 (rxn00673; conditional)
  requires: acyl-CoA dehydrogenase (EC 1.3.99.3)
H2O + NAD + 3-Oxopropanoate <=> NADH + 2 H+ + Malonate (rxn01172; conditional)
H2O + NADP + 3-Oxopropanoate <=> NADPH + 2 H+ + Malonate (rxn01173; conditional)
H2O + O2 + 1,3-Propanediamine => NH3 + H2O2 + 3-Aminopropanal (rxn02250; conditional)
NADH + 2 H+ + beta-Alanine <=> H2O + NAD + 3-Aminopropanal (rxn00653; conditional)
  requires: Aldehyde dehydrogenase (EC 1.2.1.3)

The pathway above is beta-Alanine metabolism.